EDN1: pathway-derived functional interactions
Reactome functional interaction network. Organism: Homo sapiens.

EDN1 acts on [activation] ADCY1, ADCY2, ADCY3, ADCY4, ADCY5, ADCY6, ADCY7, ADCY8, ADCY9, AKT1, EGF, EGFR, JAK2, MAPK14, MAPK8, RAC1, SLC9A1, SLC9A3.
EDN1 acts on and is inhibited (-) by [activation, inhibition] ALX3, FOXD3, SOX2.
EDN1 is acted on by [activation, expression control] PPARA.
EDN1 is acted on by [activation] GRK2.
EDN1 is acted on by [catalysis, shared input] CYSLTR1, CYSLTR2.
EDN1 is acted on by [catalysis] ECE1, ECE2, NFATC1, NFATC2, NFATC3, NFATC4.
EDN1 is acted on by [expression control] ARNT, CCNT2, CHD2, CTCF, EP300, ESR1, FOS, FOSL1, FOXA1, GATA2, GATA3, HDAC2, HIF1A, JUN, JUNB, JUND, MAFK, MAX, MYC, NFIC, NFKB1, PPARG, RAD21, REST, SMAD1, SMAD3, SMAD4, SMARCA4, SMARCB1, STAT1, TAL1, YY1.
EDN1 is functionally linked, without direction, to [same complex, same reaction, shared input] EDNRA, GNAQ, GNAS.
EDN1 is functionally linked, without direction, to [same complex, same reaction] ADRA1B, ADRB2, AGTR2, AP2M1, CCR3, CCR5, CDK4, CHRM1, CXCR4, ETB1, GNGT1, HCK, HEL-S-105, HTR2C, MAP2K1, MAP2K2, NHERF1, P2RY2, PRKAR1A, PRKAR2A, PRKAR2B, PTGER1, RAF1.
EDN1 is functionally linked, without direction, to [same complex, shared input] EDNRB, GNA11, GNA12, GNA14, GNA15, GNAI1, GNAI2, GNAI3, GNAL, GNAO1, GNAZ, GNB1, GNG2, PLCB1, PLCB2, PLCB3.
EDN1 is functionally linked, without direction, to [same complex] MAPK3.
EDN1 is functionally linked, without direction, to [same reaction] CF, CREB1, CTNNB1, HRAS, LEF1, MITF, SNAI2, SOX10, TBX3, TUB.
EDN1 is inhibited by (-) [inhibition] PAX3.